Dihydrosphingosine 1-phosphate phosphatase YSR3 (YSR3, YKR053C, UniProt P23501); also called Long-chain base protein 2, Sphingolipid resistance protein 3

Organism: Saccharomyces cerevisiae S288C
EC: 3.1.3.-
Location: Endoplasmic reticulum membrane; Multi-pass membrane protein
General function: Involved in catalytic activity
Specific function: Dihydrosphingosine 1-phosphate phosphatase required for efficient ceramide synthesis from exogenous sphingoid bases. Involved in endocytosis and calcium-mediated signaling

Reactions:
Phytosphingosine 1-phosphate + water => Phytosphingosine + phosphate
water + Sphinganine 1-phosphate => Sphinganine + phosphate

Metabolites:
Phytosphingosine; Sphinganine 1-phosphate; Sphinganine; Phytosphingosine 1-phosphate; water

Gene Ontology:
Component: membrane; cell part
Function: catalytic activity

References:
PMID 8196765, PMID 1703236, PMID 9353337, PMID 9419344, PMID 10477278, PMID 10856228, PMID 10563329